Glycan: (GalNAc)2 (GlcNAc)4 (LFuc)1 (Man)3 (Neu5Ac)1
KEGG glycan G04054

[Properties]
- Mass: 2161
- Composition: (GalNAc)2 (GlcNAc)4 (LFuc)1 (Man)3 (Neu5Ac)1

[Classification]
- Glycan epitopes [br08111.html]

[Cross-references]
- CCSD
- GlyTouCan: G59149SL
- JCGGDB: JCGG-STR010662
